# L-Isoleucine
KEGG compound C00407
Also called: 2-Amino-3-methylvaleric acid

Properties:
Formula: C6H13NO2
Exact mass: 131.0946
Mol weight: 131.17

Reactions:
L-Isoleucine + NAD+ + H2O <=> (S)-3-Methyl-2-oxopentanoic acid + Ammonia + NADH + H+ (R02196, EC 1.4.1.9)
L-Isoleucine + H2O + Oxygen <=> (S)-3-Methyl-2-oxopentanoic acid + Ammonia + Hydrogen peroxide (R02197, EC 1.4.3.2)
L-Isoleucine + 2-Oxoglutarate <=> (S)-3-Methyl-2-oxopentanoic acid + L-Glutamate (R02199, EC 2.6.1.42)
L-Valine + (S)-3-Methyl-2-oxopentanoic acid <=> 3-Methyl-2-oxobutanoic acid + L-Isoleucine (R02200, EC 2.6.1.32)
ATP + L-Isoleucine + tRNA(Ile) <=> AMP + Diphosphate + L-Isoleucyl-tRNA(Ile) (R03656, EC 6.1.1.5)
Retronecine + 2 L-Isoleucine <=> Senecionine (R06726)
2,3-Dehydro-UWM6 + L-Isoleucine <=> Jadomycin A + CO2 + H2O (R09344)
L-Isoleucine + 2 Oxygen + 2 [Reduced NADPH---hemoprotein reductase] <=> (E)-2-Methylbutanal oxime + 2 [Oxidized NADPH---hemoprotein reductase] + CO2 + 3 H2O (R09403, EC 1.14.14.39)
L-Isoleucine + Oxygen + [Reduced NADPH---hemoprotein reductase] <=> N-Hydroxy-L-isoleucine + [Oxidized NADPH---hemoprotein reductase] + H2O (R10027, EC 1.14.14.38, 1.14.14.39)
L-Isoleucine + 2-Oxoglutarate + Oxygen <=> (4S)-4-Hydroxy-L-isoleucine + Succinate + CO2 (R10723, EC 1.14.11.45)
ATP + 3-{[(2E)-4-Amino-4-oxobut-2-enoyl]amino}-L-alanine + L-Isoleucine <=> ADP + Orthophosphate + Dapdiamide B (R10943, EC 6.3.2.47)
L-Isoleucine <=> D-allo-Isoleucine (R11078, EC 5.1.1.21)
ATP + L-Isoleucine + Acetoacetyl-CoA <=> AMP + Diphosphate + Tenuazonic acid + CoA (R11723, EC 6.3.2.50)
L-Isoleucine + 2-Oxoglutarate + Oxygen <=> 3(1)-Hydroxy-L-isoleucine + Succinate + CO2 (R12650, EC 1.14.11.74)

Pathways:
Valine, leucine and isoleucine degradation (map00280)
Valine, leucine and isoleucine biosynthesis (map00290)
Cyanoamino acid metabolism (map00460)
Tropane, piperidine and pyridine alkaloid biosynthesis (map00960)
Aminoacyl-tRNA biosynthesis (map00970)
Biosynthesis of plant secondary metabolites (map01060)
Biosynthesis of alkaloids derived from ornithine, lysine and nicotinic acid (map01064)
Metabolic pathways (map01100)
Biosynthesis of secondary metabolites (map01110)
2-Oxocarboxylic acid metabolism (map01210)
Biosynthesis of amino acids (map01230)
ABC transporters (map02010)
Protein digestion and absorption (map04974)
Mineral absorption (map04978)
Shigellosis (map05131)
Central carbon metabolism in cancer (map05230)

Modules:
Valine/isoleucine biosynthesis, pyruvate => valine / 2-oxobutanoate => isoleucine (M00019)
Isoleucine biosynthesis, threonine => 2-oxobutanoate => isoleucine (M00570)

Networks:
Valine, leucine and isoleucine degradation (nt06024)

Classification:
Compounds with biological roles > Peptides > Amino acids > Common amino acids

Comment:
Same as: D00065

Cross-references:
CAS: 73-32-5
PubChem: 3697
ChEBI: 17191
KNApSAcK: C00001374
PDB-CCD: ILE[PDBj]
J-GLOBAL: J2.818E
